Gene cluster studied by experiment.
Organism: Bifidobacterium longum subsp. infantis ATCC 15697
Genome: NC_011593.1, 395169-402861
Loci: BLON_RS01780-BLON_RS01805 (Blon_0341–Blon_0346)
Evidence: gene deletion and growth assay, recombinant protein expression, crystallization, isothermal titration calorimetry, RNA-seq, ion chromatography, HPLC, growth assay
PMID: 32985563+31489370

Genes in order:

BLON_RS01780, 1-912 (+): transporter, TC 3.A.1.1.48
BLON_RS01785, 912-1889 (+): transporter, TC 3.A.1.1.48
BLON_RS01790, 2004-3392 (+): signal transduction protein, SBP_bac_1
BLON_RS01800, 4368-5591 (+): transporter, TC 2.A.1.68.1
BLON_RS01805, 5669-7693 (+): CAZyme, GH151

Together, these records describe human milk oligosaccharide degradation locus of Bifidobacterium longum subsp. infantis ATCC 15697 (PUL0742).